ETFDH: pathway-derived functional interactions
Reactome functional interaction network. Organism: Homo sapiens.

- ETFDH acts on [catalysis] ETFA, ETFB.